MNXR117918: reaction in the MetaNetX namespace

Reaction: H(+) + (2Z,4Z)-2-amino-5-formylhexa-2,4-dienedioate = O2 + 4-amino-3-hydroxybenzoate
Mass and charge balanced.
Compounds:
- H(+) (MNXM1; mnx:PROTON), H, charge 1, SMILES [H+]
- (2Z,4Z)-2-amino-5-formylhexa-2,4-dienedioate (MNXM97277; metacycM:CPD-14967), C7H5NO5, charge -2, SMILES N/C(=C\C=C(\C=O)C(=O)[O-])C(=O)[O-]
- O2 (MNXM735438; chebi:15379), O2, charge 0, SMILES O=O
- 4-amino-3-hydroxybenzoate (MNXM97664; metacycM:CPD-14129), C7H6NO3, charge -1, SMILES NC1=CC=C(C(=O)[O-])C=C1O
EC numbers: 1.13.11

The same reaction in each source database:
- MetaCyc RXN-13134: 4-amino-3-hydroxybenzoate + dioxygen => H+ + (2Z,4Z)-2-amino-5-formylhexa-2,4-dienedioate
- ModelSEED rxn48037: O2 + 4-amino-3-hydroxybenzoate = (2Z,4Z)-2-amino-5-carboxymuconate-6-semialdehyde
